Pathway: Siderophore biosynthesis
Organism: Epichloe festucae var. lolii (Neotyphodium lolii) (Acremonium lolii)

Class: Siderophore biosynthesis

Member: Nonribosomal peptide synthetase sidN, gene sidN, UniProt K7NCP5, EC 6.3.2.-
  Function: Nonribosomal peptide synthetase required for the biosynthetis of epichloenin A, an extracellular siderophore that plays a crucial role in endophyte-grass symbioses (PubMed:19923209, PubMed:23658520). SidN assembles epichloenin A by activating and incorporating three trans-anhydromevalonylhydroxyornithine (trans-AMHO), 1 glutamine and 4 glycine moieties (PubMed:23658520). Trans-AMHO is produced from L-ornithine via 2 steps involving a L-ornithine N(5)-monooxygenase and an AHMO-N(5)-transacylase that have still to be identified (PubMed:19923209). The third adenylation domain (A3) of sidN incorporates the hydroxamate groups of the siderophore which forms an octahedral iron complex (PubMed:19923209). The other component amino acids are assembled by sidN adenylation domains A1 and A2 (PubMed:19923209, PubMed:23658520).
  Evidence for the pathway: experimental (PMID:19923209, PMID:23658520)
